Candidate Homo sapiens genes, from OCR of the figure and alias matching: CIT, MAL, FAS, TH
Candidate Mus musculus genes, from OCR of the figure and alias matching: Cit, Mal, Fas, Th

Caption: a, Early-stage Th1 cell activation is supported by the malate-aspartate shuttle and mitochondrial citrate export. These mitochondrial transport systems provide the key substrates needed for cell division and histone acetylation. Citrate export results in cytosolic acetyl-CoA production that can be used to synthesize the fatty acids needed for plasma membrane expansion during division as well as the acetyl-groups used for histone acetylation. Interconnected with this export pathway is the malate-aspartate shuttle, a carbon-neutral cycle that results in the net movement of NAD+ to the cytosol and NADH into the mitochondria, whereby it can fuel the activity of electron transport chain (ETC) Complex I. Through the activity of Complex I, NAD+ can be continually recycled, enabling the production of aspartate, an essential precursor for nucleotide synthesis. These processes are antagonized by the activity of succinate dehydrogenase (SDH)/ETC Complex II, which consumes α-ketoglutarate, limiting its availability for the malate-aspartate shuttle and promoting Th1 cell effector function. b, Th cell activation is defined by two major phases: 1) a period of rapid division and epigenetic remodeling; and 2) cell cycle arrest and cytokine production. Each of these phases is supported by a discrete component of mitochondrial metabolism. The malate-aspartate shuttle and citrate export generate the material needed for early phase differentiation to occur. As differentiation continues, the activity of Complex II draws carbon away from the shuttle and thus acts to pull activated Th1 cells out of the differentiation process and to enable to them to fully engage their terminal effector cell program. When the mitochondrial transport networks are disrupted, Th1 cells are unable to properly proliferate or epigenetically reprogram. In contrast, inhibiting the activity of Complex II causes activated Th1 cells to continuously proliferate and remodel their chromatin, preventing them from exiting the differentiation phase and engaging their terminal effector program.
Paper: Distinct modes of mitochondrial metabolism uncouple T cell differentiation and function. Will Bailis, et al. Nature. ;571(7765):403-407. PMC6939459, F10
Pathway figure: Conceptual models of mitochondrial metabolite transport and the consequence of metabolic perturbations on Th1 cell activation
